Organism: Homo sapiens
Assembly: Heterodimer

Components:
ITGB3 (Integrin beta-3, UniProt P05106), 1 copy
ITGA3 (Integrin alpha-3, UniProt P26006), 1 copy

ChEMBL targets: CHEMBL3883284
Evidence: biological system reconstruction evidence based on inference from background scientific knowledge used in manual assertion (ECO:0005547)
References: PMID 19693543, PMID 12297042

Complex: Integrin alpha3-beta3 complex
Complex Portal accession: CPX-8572
Also called: GAPB3:GP3A complex; ITGA3:ITGB3 complex

Class 1 transmembrane receptors involved in bi-directional signaling to mediate cell-cell and cell-extracellular matrix (ECM) adhesion. Inside-out signaling mainly acts to bring the integrin into their active conformations whereas outside-in signalling involving integrins are associated with protein kinase activities. The 24 functional receptors are obligate heterodimers derived from a family of 18 alpha subunits and 8 beta subunits. Grouping into subgroups is based on ligand-binding properties or the subunit composition. Ligands for integrin alpha-3/beta-3 include laminin and RGD-sequence containing proteins like fibronectin, vitronectin and fibrinogen.

Properties: The alpha subunit is composed of an heavy and a light chain linked by a disulfide bond. The ligand-binding site lies at the intersection of the integrin alpha-chain beta-propeller and the beta-I domain, with the alpha chain being central in determining ligand specificity.

Gene Ontology: transmembrane signaling receptor activity (GO:0004888); integrin-mediated signaling pathway (GO:0007229); cell-matrix adhesion (GO:0007160); integrin complex (GO:0008305)